MNXR143017: Exchange reaction for leucylglycine

Reaction: Leu-Gly (MNXM727717) [side 1] = Leu-Gly (MNXM727717) [side 2]
Mass and charge balanced. Transport between compartments.

The same reaction in each source database:
- BiGG EX_leugly_e (Exchange reaction for leucylglycine): Leucylglycine [model boundary] = Leucylglycine [extracellular]
